Reaction: Roquefortine D <=> Roquefortine C
KEGG reaction R12440

## Equation
Roquefortine D <=> Roquefortine C

## Compounds
* Roquefortine D (C22163, C22H25N5O2)
* Roquefortine C (C22165, C22H23N5O2)

## Substrate-product pairs
* Roquefortine D / Roquefortine C (RC03126)

## Pathways
* Staurosporine biosynthesis (map00404)
* Biosynthesis of secondary metabolites (map01110)

## Enzymes
* (EC 1.-.-.-)

## Orthologs
* gliotoxin/aspirochlorine/mycotoxins biosynthesis cytochrome P450 monooxygenase (GLIC, ACLC, K21294)

## Comment
* cytochrome P450 oxidoreductase
